Pathway: NAD(+) biosynthesis
Organism: Streptococcus agalactiae serotype V (strain ATCC BAA-611 / 2603 V/R)

Class: Cofactor biosynthesis

Sub-pathway: NAD(+) from deamido-NAD(+) (ammonia route)
Step 1 of 1: NH(3)-dependent NAD(+) synthetase, gene nadE (SAG0296), UniProt Q8E1Q7, EC 6.3.1.5
  deamido-NAD(+) + NH4(+) + ATP = AMP + diphosphate + NAD(+) + H(+) [RHEA:21188]
  Function: Catalyzes the ATP-dependent amidation of deamido-NAD to form NAD. Uses ammonia as a nitrogen source.
  Evidence for the pathway: by sequence model
